proS
Escherichia coli K-12 MG1655, RegulonDB 14.5

Location: 217057-218775, reverse strand
Promoter sequences: the transcription start is the capital letter

Genes in order:
1. proS (b0194): proline—tRNA ligase

Transcription units:
- proS, from promoter proSp (sigma70), start -62 from proS, sequence aaccgcgttaaattcacgcccttctcttttgacatttcttttgcactggtaaactaaatcActtttttttgtcccaggctc; ends at a mapped terminator. Weak evidence, PMID 1688424.
